Principal IFN-Alpha-modulated canonical pathway in MT-4 cells
Simultaneous RNA quantification of human and retroviral genomes reveals intact interferon signaling in HTLV-1-infected CD4+ T cell lines. Britta Moens, et al. Virol J. 2012;9:171-171. PMC3492208, F3

The principal IFN-α-modulated canonical pathway in MT-4 cells. Ingenuity Pathway Analysis (IPA) was performed on genes regulated by IFN-α treatment (6 h) in MT-2 (A) and MT-4 cells (B). The principal canonical pathway, interferon signalling, is graphically displayed for MT-4 only (C). The red colour indicates up-regulation with the intensity indicating the degree of the gene transcription change. The log2 fold-change values and p-values are indicated below each molecule. Full lines represent direct interactions, while dashed lines indirect interactions. Network shapes are represented in the legend.

Candidate Homo sapiens genes, from OCR of the figure and alias matching: IFNG, STAT2, STAT1, PIAS1, BAX, IFI35, IRF9, IRF1, PSMB8, GIP
